EC 2.7.2.3: phosphoglycerate kinase (BRENDA) (part 7 of 10)
Reaction: ATP + 3-phospho-D-glycerate = ADP + 3-phospho-D-glyceroyl phosphate

Varga, A.; Szabo, J.; Flachner, B.; Gugolya, Z.; Vonderviszt, F.; Zavodszky, P.; Vas, M. Thermodynamic analysis of substrate induced domain closure of 3-phosphoglycerate kinase (2009), FEBS Lett., 583, 3660-3664.
Organisms: Homo sapiens
Substrates and products: Mg-ADP or Mg-beta,gamma-imido-adenosine 5'-triphosphate substitute the substrate Mg-ATP in the ternary complexes, they cannot react with 3-phospho-D-glyceroyl phosphate. Domain closure and substrate antagonism are closely related phenomena for PGK. Conformational rearrangements in the hinge generated by binding of both substrates provide the main driving force for domain closure overcoming the slightly unfavourable contact interactions between the domains
Cofactors: in the presence of either beta,gamma-imido-adenosine 5'-triphosphate or ADP binding of 3-phospho-D-glycerate is weakened and the contribution of the entropy-factor to its binding is increased relative to the enthalpy factor
Metals and ions: Mg2+
Variants: deleted T393, substrate binding abilities are hardly changed, but the substrate antagonism, characteristics of the wild-type enzyme, is completely abolished; N336A (substrate binding abilities are hardly changed, but the substrate antagonism, characteristics of the wild-type enzyme, is restricted)
Storage: -80°C, 50 mM Tris-HCl, 1 mM EDTA buffer, pH 7.5, 1 mM 2-mercaptoethanol
Cloning: overexpressed in the Escherichia coli BL21-CodonPlus (DE3)-RIL
Purification: by sonication
Names used: 3-phosphoglycerate kinase; PGK

Zieker, D.; Koenigsrainer, I.; Tritschler, I.; Loeffler, M.; Beckert, S.; Traub, F.; Nieselt, K.; Buehler, S.; Weller, M.; Gaedcke, J.; Taichman, R.S.; Northoff, H.; Bruecher, B.L.; Koenigsrainer, A. Phosphoglycerate kinase 1 a promoting enzyme for peritoneal dissemination in gastric cancer (2010), Int. J. Cancer, 126, 1513-1520.
Organisms: Homo sapiens
Function: physiological function (PGK1 regulates the expression of CXCR4 and beta-catenin at the mRNA and protein levels. PGK1 and CXCR4 regulate their expression reciprocally. Overexpression of PGK1 dramatically increases the invasiveness of gastric cancer cells. Inhibition of CXCR4 in cells overexpressing PGK1 produces only a moderate reduction of invasiveness suggesting that, PGK1 itself has a critical role in tumor invasiveness. PGK1 may be a crucial enzyme in peritoneal dissemination, enhanced expression of PGK1 and its signaling targets CXCR4 and beta-catenin in gastric cancer cells promote peritoneal carcinomatosis)
Expression: down-regulated (considerable downregulation of PGK1 expression in siPGK1-treated cells compared to control cells); up-regulated (CXCR4 regulates the expression of PGK1. Overexpression of PGK1 in patients with development of peritoneal carcinomatosis)
Localisation: nucleus (patients with peritoneal carcinomatosis show a medium to strong nuclear staining for PGK1)
Source tissue: gastric adenocarcinoma cell line; MKN-45 cell (distinct expression of PGK1)
Cloning: into plasmid vector pEF-IRES, overexpressed in MKN-45 cells
Application: medicine (PGK1 may serve as prognostic marker and/or be a potential therapeutic target to prevent dissemination of gastric carcinoma cells into the peritoneum)
Names used: PGK1; phosphoglycerate kinase 1

Marston, J.P.; Cliff, M.J.; Reed, M.A.; Blackburn, G.M.; Hounslow, A.M.; Craven, C.J.; Waltho, J.P. Structural tightening and interdomain communication in the catalytic cycle of phosphoglycerate kinase (2010), J. Mol. Biol., 396, 345-360.
Organisms: Geobacillus stearothermophilus
Protein: pgk (P18912)
Substrates and products: ADP + 3-phospho-D-glyceroyl 1-phosphate -> ATP + 3-phospho-D-glycerate (overall increases in amide protection from hydrogen exchange when the W290Y mutant protein binds the substrate and product ligands and an additional increase when the transition-state analogue complex containing a 3-phospho-D-glycerate-(AlF4-)-ADP moiety is formed. Communication between domains is manifested in the accessibility of higher-energy, exchange-competent states. For residue D33, chemical shifts only change significantly upon transition-state analogue binding. For residue S346, chemical shifts change significantly upon ADP and transition-state analogue binding. For residue S58, chemical shifts are affected by 3-phospho-D-glycerate and transition-state analogue binding)
Metals and ions: Mg2+
Variants: W290Y (has a negligible effect on its catalytic activity but improves protein solubility)
Storage: 4°C, 80% saturated ammonium sulfate solution
Cloning: mutant W290Y
Purification: mutant W290Y
Names used: PGK; phosphoglycerate kinase

Lam, W.; Bussom, S.; Cheng, Y.C. Effect of hypoxia on the expression of phosphoglycerate kinase and antitumor activity of troxacitabine and gemcitabine in non-small cell lung carcinoma (2009), Mol. Cancer Ther., 8, 415-423.
Organisms: Homo sapiens
Substrates and products: phosphorylates beta-L-dioxolane-cytidine, a novel L-configuration deoxycytidine analogue, under clinical trials for treating cancer
Expression: up-regulated (in culture, hypoxic treatment induces protein expression of PGK by 3fold but has no effect on the protein expression of other beta-L-dioxolane-cytidine metabolism-associated enzymes such as apurinic/apyrimidinic endonuclease-1, deoxycytidine kinase, CMP kinase, and nM23 H1. Expression of PGK increases as the tumor size increases. PGK protein expression has a positive correlation to HIF-1alpha)
Localisation: cytoplasm (hypoxia has no effect on the subcellular distribution of the PGK protein)
Source tissue: H460 cell
Names used: PGK; phosphoglycerate kinase

Spiegel, R.; Gomez, E.A.; Akman, H.O.; Krishna, S.; Horovitz, Y.; DiMauro, S. Myopathic form of phosphoglycerate kinase (PGK) deficiency: a new case and pathogenic considerations (2009), Neuromuscul. Disord., 19, 207-211.
Organisms: Homo sapiens
Protein: PGK1 (P00558)
Source tissue: erythrocyte (18-year-old man with muscle cramps and recurrent exertional myoglobinuria, without hemolytic anemia or brain dysfunction. PGK deficiency of the patient's erythrocytes, markedly decreased PGK activity); muscle (18-year-old man with muscle cramps and recurrent exertional myoglobinuria, without hemolytic anemia or brain dysfunction. PGK deficiency of the patient's muscle, PGK activity in muscle extracts in patients is less than 10% of normal)
Variants: T378P (pathogenic mutation in patient, biochemical defect of glycolysis associated with episodic cramps and myoglobinuria triggered by strenuous exertion, chronically increased serum creatine kinase levels, and a flat venous lactate response to the forearm ischemic exercise test)
Names used: PGK; phosphoglycerate kinase

Xu, M.; McCarrey, J.R.; Hecht, N.B. A cytoplasmic variant of the KH-type splicing regulatory protein serves as a decay-promoting factor for phosphoglycerate kinase 2 mRNA in murine male germ cells (2008), Nucleic Acids Res., 36, 7157-7167.
Organisms: Mus musculus
Inhibitors (-): the KH-type splicing regulatory protein, KSRP, serves as a decay-promoting factor for Pgk2 mRNA in male germ cells. KSRP binds to to a 93-nt sequence (the F1 region) of the 3'-UTR of the Pgk2 mRNA and destabilizes Pgk2 mRNA constructs in testis extracts and in transfected cells. Destabilization of Pgk2 mRNA occurs when t-KSRP and the Pgk2 mRNA-stabilizing protein, polypyrimidine tract binding protein 2 (PTBP2), are present together in complexes bound to the 3'-UTR of Pgk2 mRNA
Expression: down-regulated (in the cytoplasm of early meiotic spermatocytes, t-KSRP promotes the decay of Pgk2 mRNA); up-regulated (Pgk2 mRNA is first detectable in early meiosis in spermatocytes and increases dramatically in spermatids. Decline of t-KSRP in late meiosis and increase of PTBP2 are concomitant with the increase in Pgk2 mRNA levels)
Localisation: cytoplasm; nucleus
Source tissue: germ cell (Pgk2 mRNA accumulates in postmeiotic germ cells); spermatid; spermatocyte (in early meiosis); testis (similar levels of Pgk2 mRNA transcription in nuclei isolated from the testes of prepuberal (17 day old) and adult mice)
Names used: PGK2; phosphoglycerate kinase 2

Palmai, Z.; Chaloin, L.; Lionne, C.; Fidy, J.; Perahia, D.; Balog, E. Substrate binding modifies the hinge bending characteristics of human 3-phosphoglycerate kinase: A molecular dynamics study (2009), Proteins Struct. Funct. Bioinform., 77, 319-329.
Organisms: Homo sapiens
Substrates and products: ADP + 3-phospho-D-glyceroyl 1-phosphate -> ATP + 3-phospho-D-glycerate (molecular dynamics simulations reveal, that both in the absence and in the presence of ligands the enzyme exhibits a hinge bending type motion but the characteristics of this motion vary considerably. In the apo form, the enzyme exhibits a hinge bending motion of a relatively small amplitude with a time period around 20 ns while the time period of the complexed form is much longer than simulation time. In both cases there is a hinge at the C-terminal side of helix 7, but the hinge points which are near the substrate binding site change upon binding. The apo form is more flexible, there are more hinge points that contribute with similar significance to the hinge bending motion, while in the ternary complex there is only one dominant hinge point. This is located in the vicinity of the substrates, in loop K13. The binding of ADP rigidifies its binding site in the C-domain, while binding 1,3-diphosphoglycerate increases the flexibility of the binding range of the N-domain)
Cofactors: ADP
Names used: 3-phosphoglycerate kinase; PGK

Wu, H.; Chou, C.; Hung, Y.; Yu, C. Allotransplantation of transgenic mouse ovaries expressing enhanced green fluorescent protein under the control of the murine phosphoglycerate kinase 1 promoter (2010), Reprod. Domest. Anim., 45, 90090-6.
Organisms: Mus musculus
Protein: Pgk1 (P09411)
Function: physiological function (Pgk1/EGFP expression in ovaries is effective in protecting the fecundity of the partial ovaries after ovary allotransplantation)
Cloning: 1872-bp Pgk1/EGFP DNA fragment excised by double digestion of MluI and DraIII, consisting of 519 bp of the Pgk1 promoter, 723 bp of the EGFP cDNA and 224 bp of the bovine growth hormone (BGH) poly-A tail from the vector pPgk1/EGFP. Microinjection into the pronucleus of in vitro-fertilized FVB/NCrl mouse eggs and re-implanted into pseudopregnant ICR females to generate transgenic mice. CHO-K1 cells transfected with pPgk1/EGFP
Application: medicine (transgenic mice ubiquitously expressing enhanced green fluorescent protein (EGFP) under the control of the phosphoglycerate kinase 1 promoter by allotransplantation of transgenic mice ovaries may be useful for studies assessing the use of gene therapy of bone marrow or nerve cells, as well as for tumorigenesis and organ transplantation studies)
Names used: 3-phosphoglycerate kinase; PGK1; phosphoglycerate kinase 1

Mazzoni, C.; Torella, M.; Petrera, A.; Palermo, V.; Falcone, C. PGK1, the gene encoding the glycolitic enzyme phosphoglycerate kinase, acts as a multicopy suppressor of apoptotic phenotypes in S. cerevisiae (2009), Yeast, 26, 31-37.
Organisms: Saccharomyces cerevisiae
Function: physiological function (overexpression of PGK1 can restore normal ageing of cells and suppress other apoptotic phenotypes of the MCY4/313Kllsm4DELTA1 mutant strain, including chromatin fragmentation and sensitivity to acetic acid, H2O2 and caffeine)
Cloning: pRS313/Kllsm4DELTA1 plasmid, carrying a truncated form of the KlLSM4 gene of Kluyveromyces lactis introduced into yeast strain MCY4. Overexpression of the glycolitic gene PGK1 in MCY4/313Kllsm4DELTA1
Names used: PGK1; phosphoglycerate kinase

Piper, P.W.; Emson, C.; Jones, C.E.; Cowan, D.A.; Fleming, T.M.; Littlechild, J.A. Complementation of a pgk deletion mutation in Saccharomyces cerevisiae with expression of the phosphoglycerate-kinase gene from the hyperthermophilic archaeon Sulfolobus solfataricus (1996), Curr. Genet., 29, 594-596.
Organisms: Saccharolobus solfataricus
Cloning: the gene encoding phosphoglycerate kinase is inserted into a yeast expression vector under the control of the galactose-inducible GAL1 yeast promoter. This vector is then transformed into a pgk::TRP1 yeast mutant, a strain inhibited for growth on galactose or glucose due to its lack of PGK enzyme. Slow-growing transformants are obtained on galactose plates at 37°C, but not at 28°C. These transformants contain low levels of transcripts of the heterologous gene and low amounts of thermostable PGK activity. Weak expression of the hyperthermophile gene in yeast, a mesophile, therefore enables complementation of the yeast pgk defect at 37°C but not at 28°C

Jones, C.E.; Fleming, T.M.; Cowan, D.A.; Littlechild, J.A.; Piper, P.W. The phosphoglycerate kinase and glyceraldehyde-3-phosphate dehydrogenase genes from the thermophilic archaeon Sulfolobus solfataricus overlap by 8-bp. Isolation, sequencing of the genes and expression in Escherichia coli (1995), Eur. J. Biochem., 233, 800-808.
Organisms: Saccharolobus solfataricus
Protein: pgk (P50317)
Specific activity: 8.69 µmol/min/mg (pH 7.5, 50°C)
Subunits: x * 41000, SDS-PAGE; x * 44395, calculated from sequence
Molecular weight: 41000 Da (x * 41000, SDS-PAGE); 44395 Da (x * 44395, calculated from sequence)
pH optimum: 7.5 (assay at)
Temperature optimum: 50 °C (assay at)
Thermal stability: 80 °C (half life: 39 min)
Cloning: expression in Escherichia coli. The phosphoglycerate kinase and glyceraldehyde-3-phosphate dehydrogenase genes from Sulfolobus solfataricus overlap by 8-bp
Purification: heat treatment at 80°C is an effective first step in the purification of these recombinant enzyme from extracts of the Escherichia coli host
Names used: PGK

Baretta, K.; Garen, C.; Yin, J.; James, M.N. Expression, purification, crystallization and preliminary crystallographic analysis of the phosphoglycerate kinase from Acinetobacter baumannii (2012), Acta Crystallogr. Sect. F, 68, 790-792.
Organisms: Acinetobacter baumannii
Crystal structure: crystallized using lithium sulfate as the precipitant to a resolution of 2.5 A. The AbPGK crystals belong to space group P2221
Cloning: expressed in Escherichia coli as a His-tagged fusion protein
Purification: using Ni-NTA chromatography
Names used: AbPGK

Palmai, Z.; Perahia, D.; Lionne, C.; Fidy, J.; Balog, E.; Chaloin, L. Ligand chirality effects on the dynamics of human 3-phosphoglycerate kinase: comparison between D- and L-nucleotides (2011), Arch. Biochem. Biophys., 511, 88-100.
Organisms: Homo sapiens
Substrates and products: D-ATP + 1,3-bisphospho-D-glycerate -> ?; D-CDP + 1,3-bisphospho-D-glycerate -> ?; L-ATP + 1,3-bisphospho-D-glycerate -> ?; L-CDP + 1,3-bisphospho-D-glycerate -> ?; molecular dynamics simulations are carried out with four different nucleotides (D-/L-ADP and D-/L-CDP) in complex with hPGK and 1,3-bisphospho-D-glycerate (bPG). The binding affinities of CDPs (both enantiomers) for hPGK are found very weak while D- and L-ADP are better substrates. The binding affinity of the bPG substrate is found to be lower in presence of D-ADP than L-ADP which indicates a potential antagonistic effect on one substrate to the other
Names used: hPGK

Smith, C.D.; Chattopadhyay, D.; Pal, B. Crystal structure of Plasmodium falciparum phosphoglycerate kinase: evidence for anion binding in the basic patch (2011), Biochem. Biophys. Res. Commun., 412, 203-206.
Organisms: Plasmodium falciparum
Protein: PGK (P27362)
Crystal structure: crystal structures of Plasmodium falciparum phosphoglycerate kinase (PfPGK) is determined in open conformation in two different crystal forms to 2.7 A and 3 A resolution, respectively. In both structures a sulfate ion is bound in the ATP binding site and a second sulfate ion is located at the regulatory basic patch in the second crystal form
Cloning: expressed in Escherichia coli as a His-tagged fusion protein
Purification: using Ni-NTA chromatography
Names used: PfPGK

Varga, A.; Palmai, Z.; Gugolya, Z.; Graczer, E.; Vonderviszt, F.; Zavodszky, P.; Balog, E.; Vas, M. Importance of aspartate residues in balancing the flexibility and fine-tuning the catalysis of human 3-phosphoglycerate kinase (2012), Biochemistry, 51, 10197-10207.
Organisms: Homo sapiens
Substrates and products: ATP + 3-phospho-D-glycerate -> ADP + 3-phospho-D-glyceroyl phosphate
KM: 0.1 mM for 3-phospho-D-glycerate (wild-type, pH and temperature not specified in the publication); 0.11 mM for ATP (wild-type, pH and temperature not specified in the publication); 0.11 mM for ATP (mutant D218A, pH and temperature not specified in the publication); 0.12 mM for 3-phospho-D-glycerate (mutant D374A, pH and temperature not specified in the publication); 0.18 mM for ATP (mutant D374A, pH and temperature not specified in the publication); 0.2 mM for ATP (mutant D218A/D374A, pH and temperature not specified in the publication); 0.24 mM for 3-phospho-D-glycerate (mutant D218A/D374A, pH and temperature not specified in the publication); 0.27 mM for 3-phospho-D-glycerate (mutant D218A, pH and temperature not specified in the publication)
kcat: 13.5 s-1 for 3-phospho-D-glycerate (co-substrate: ATP, mutant D218A/D374A, pH and temperature not specified in the publication); 100 s-1 for 3-phospho-D-glycerate (co-substrate: ATP, mutant D218A, pH and temperature not specified in the publication); 208 s-1 for 3-phospho-D-glycerate (co-substrate: ATP, mutant D374A, pH and temperature not specified in the publication); 220 s-1 for 3-phospho-D-glycerate (co-substrate: ATP, wild-type, pH and temperature not specified in the publication)
Variants: D218A (binding of both Mg-free ADP and ATP stronger in the following order: mutant D218A inferiour to mutant D374A inferiour to mutant D218A/D374A. Mutations of D218 or D374 strengthen the binding of MgADP and MgATP to the open conformation of 3-phosphoglycerate kinase. Km (MgATP) similar to wild-type, Km (L-aspartate) increased compared to wild-type, kcat decreased compared to wild-type. Km (Mg2+) increased 3fold compared to wild-type); D218A/D374A (binding of both Mg-free ADP and ATP stronger in the following order: mutant D218A inferiour to mutant D374A inferiour to mutant D218A/D374A. Mutations of D218 or D374 strengthen the binding of MgADP and MgATP to the open conformation of 3-phosphoglycerate kinase. Km (MgATP) increased compared to wild-type, Km (L-aspartate) increased compared to wild-type, kcat decreased compared to wild-type. Km (Mg2+) increased 10fold compared to wild-type); D374A (binding of both Mg-free ADP and ATP stronger in the following order: mutant D218A inferiour to mutant D374A inferiour to mutant D218A/D374A. Mutations of D218 or D374 strengthen the binding of MgADP and MgATP to the open conformation of 3-phosphoglycerate kinase. Km (MgATP) and Km (L-aspartate) similar to wild-type, kcat similar to wild-type. Km (Mg2+) increased 8fold compared to wild-type)
Names used: human 3-phosphoglycerate kinase

Pey, A.L.; Mesa-Torres, N.; Chiarelli, L.R.; Valentini, G. Structural and energetic basis of protein kinetic destabilization in human phosphoglycerate kinase 1 deficiency (2013), Biochemistry, 52, 1160-1170.
Organisms: Homo sapiens
Substrates and products: ATP + 3-phospho-D-glycerate -> ADP + 3-phospho-D-glyceroyl phosphate
Specific activity: 65 µmol/min/mg (mutant T378P, pH 7.4, 25°C); 90 µmol/min/mg (mutant I47N, pH 7.4, 25°C); 220 µmol/min/mg (mutant E252A, pH 7.4, 25°C); 260 µmol/min/mg (mutant L89P, pH 7.4, 25°C); 420 µmol/min/mg (wild-type, pH 7.4, 25°C)
Variants: E252A (specific activity (micromol/min/mg): 220 (wild-type: 420), Tm: 52.1°C, t1/2 (37°C): 7 months. Wild-type: Tm 52.8°C, t1/2(37°C) 3 years); I47N (specific activity (micromol/min/mg): 90 (wild-type: 420), Tm: 44.6°C, t1/2 (37°C): 27 min. Wild-type: Tm 52.8°C, t1/2(37°C) 3 years); L89P (specific activity (micromol/min/mg): 260 (wild-type: 420), Tm: 43°C, t1/2 (37°C): 13 min. Wild-type: Tm 52.8°C, t1/2(37°C) 3 years); T378P (specific activity (micromol/min/mg): 65 (wild-type: 420), Tm: 49.8°C, t1/2 (37°C): 3.9 days. Wild-type: Tm 52.8°C, t1/2(37°C) 3 years)
pH optimum: 7.4 (assay at)
Temperature optimum: 25 °C (assay at)
Thermal stability: 52.8 °C (Tm (wild-type): 52.8°C, t1/2 (wild-type, 37°C): 3 years)
Purification: using ion-exchange chromatography
Names used: PGK1; phosphoglycerate kinase 1

Hess, D.; Hensel, R. The 3-phosphoglycerate kinase of the hyperthermophilic archaeum Pyrococcus woesei produced in Escherichia coli: loss of heat resistance due to internal translation initiation and its restoration by site-directed mutagenesis (1996), Gene, 172, 121-124.
Organisms: Pyrococcus woesei
Protein: pgk (P61884)
Thermal stability: 85 °C (the enzyme from the original organism is completely resistant to heat inactivation for 35 min. Expression in Escherichia coli at optimal growth temperatures (37°C) yields a product which shows a tight association with a 28000 Da protein and exhibits low thermal stability (about 80% loss of activity after 5 min) suggesting a misfolding of the protein. As proved by N-terminal amino acid sequence analysis, the 28000 Da protein represents a 226-amino acid C-terminal fragment of the 3-phosphoglycerate kinase. Mutagenesis experiments confirm the assumption that the fragment originates by an internal translation initiation)
Cloning: expression in Escherichia coli at optimal growth temperatures (37°C) yields a product which shows a tight association with a 28000 Da protein and exhibits low thermal stability suggesting a misfolding of the protein. As proved by N-terminal amino acid sequence analysis, the 28000 Da protein represents a 226-amino acid C-terminal fragment of the 3-phosphoglycerate kinase. Mutagenesis experiments confirm the assumption that the fragment originates by an internal translation initiation
Names used: PwPGK

Zerrad, L.; Merli, A.; Schroeder, G.F.; Varga, A.; Graczer, E.; Pernot, P.; Round, A.; Vas, M.; Bowler, M.W. A spring-loaded release mechanism regulates domain movement and catalysis in phosphoglycerate kinase (2011), J. Biol. Chem., 286, 14040-14048.
Organisms: Homo sapiens
Protein: PGK1 (P00558)
Reaction and mechanism: ATP + 3-phospho-D-glycerate = ADP + 3-phospho-D-glyceroyl phosphate (small angle X-ray scattering (SAXS) data on complexes of human PGK (HsPGK) in solution. In combination with deformable elastic network (DEN) refinement a fully open conformation of the apoenzyme is defined, and details are revealed of the relative time spent by the enzyme in the open and closed conformations during catalytic turnover. Together with the crystal structures it is demonstrated that the enzyme strongly favors the open conformation)
Substrates and products: ADP + 3-phospho-D-glyceroyl phosphate -> ATP + 3-phospho-D-glycerate
pH optimum: 7.5 (assay at)
Crystal structure: crystals of the 3PG-HsPGK binary complex in an open conformation (HsPGK-3PG-open) are grown, and ADP and the nonhydrolyzable ATP analogue, AMP-PCP, are introduced, by soaking, to investigate the effect of their binding on the open conformation
Names used: HsPGK; phosphoglycerate kinase

Lallemand, P.; Chaloin, L.; Roy, B.; Barman, T.; Bowler, M.W.; Lionne, C. Interaction of human 3-phosphoglycerate kinase with its two substrates: is substrate antagonism a kinetic advantage? (2011), J. Mol. Biol., 409, 742-757.
Organisms: Homo sapiens
Protein: PGK1 (P00558)
Substrates and products: ADP + 1,3-bisphosphoglycerate -> ATP + 3-phosphoglycerate (using the stopped-flow method it is shown that substrate binding kinetics that lead to the formation of the catalytic PGK-1,3-bisphosphoglycerate-ADP complexes are mutually antagonistic with D-ADP, but much less so with L-ADP. A situation that is similar to that for the formation of the abortive PGK-3-phosphoglycerate-ADP complexes); D-ADP + 1,3-bisphosphoglycerate -> ?; L-ADP + 1,3-bisphosphoglycerate -> ? (with L-ADP, the transient burst phase of ATP is more clear-cut than with D-ADP, suggesting that the product release steps are slower with L-ADP than with D-ADP. This is in accordance with the lower kcat measured with L-ADP compared to D-ADP)
KM: 0.077 mM for D-ADP (pH 7.5, temperature not specified in the publication); 0.1 mM for L-ADP (pH 7.5, temperature not specified in the publication)
kcat: 86 s-1 for L-ADP (pH 7.5, temperature not specified in the publication); 200 s-1 for D-ADP (pH 7.5, temperature not specified in the publication)
kcat/KM: 900 mM-1 s-1 for L-ADP (pH 7.5, temperature not specified in the publication); 2600 mM-1 s-1 for D-ADP (pH 7.5, temperature not specified in the publication)
pH optimum: 7.5 (assay at)
Crystal structure: hPGK crystals are obtained at 20 °C by the sitting drop method. A crystal structure of hPGK in a fully closed conformation in complex with L-ADP, 3-phosphoglycerate, and the transition-state analogue AlF4- is determined
Cloning: expressed in Escherichia coli
Names used: 3-phosphoglycerate kinase

Troncoso-Ponce, M.A.; Rivoal, J.; Venegas-Caleron, M.; Dorion, S.; Sanchez, R.; Cejudo, F.J.; Garces, R.; Martinez-Force, E. Molecular cloning and biochemical characterization of three phosphoglycerate kinase isoforms from developing sunflower (Helianthus annuus L.) seeds (2012), Phytochemistry, 79, 27-38.
Organisms: Helianthus annuus
Substrates and products: ATP + 3-phospho-D-glycerate -> ADP + 3-phospho-D-glyceroyl phosphate
Inhibitors (-): ADP (0.1 mM, 63.1% activity; 0.1 mM, 85% activity; 0.1 mM, 86% activity; 1 mM, 31% activity; 1 mM, 32% activity); AMP (0.625 mM, 95% activity; 0.625 mM, 98% activity; 10 mM, 40% activity; 10 mM, 44% activity; 10 mM, 50% activity); Glycerol 2-phosphate (10 mM, 97% activity); glycerol 3-phosphate (10 mM, 92% activity; 10 mM, 95% activity; 10 mM, 97% activity); UDP (10 mM, 94.3% activity; 10 mM, 97% activity)
KM: 0.215 mM for ATP (pH 8.2, 25°C); 0.227 mM for ATP (pH 7.6, 25°C); 0.243 mM for ATP (pH 7, 25°C); 0.3 mM for ATP (pH 7, 25°C); 0.356 mM for ATP (pH 8.2, 25°C); 0.357 mM for ATP (pH 7, 25°C); 0.367 mM for ATP (pH 7.6, 25°C); 0.404 mM for ATP (pH 8.2, 25°C); 0.406 mM for ATP (pH 7.6, 25°C); 0.589 mM for 3-phospho-D-glycerate (pH 8.2, 25°C); 0.601 mM for 3-phospho-D-glycerate (pH 7, 25°C); 0.683 mM for 3-phospho-D-glycerate (pH 8.2, 25°C); 0.707 mM for 3-phospho-D-glycerate (pH 7, 25°C); 0.711 mM for 3-phospho-D-glycerate (pH 7.6, 25°C); 0.719 mM for 3-phospho-D-glycerate (pH 7.6, 25°C); 1.635 mM for 3-phospho-D-glycerate (pH 8.2, 25°C); 1.787 mM for 3-phospho-D-glycerate (pH 7.6, 25°C); 1.948 mM for 3-phospho-D-glycerate (pH 7, 25°C)
Expression: up-regulated (HacPGK1 shows the highest level of expression during seed development, especially at the initial stages, 12 days after flowering (DAF), and accounts for most (approximately 89%) of the combined expression of the three genes. As seed development progresses, the level of expression for this gene decreases); up-regulated (highest expression of HapPGK in photosynthetically active tissues, cotyledons and leaves)
Localisation: cytosol; plastid
Source tissue: cotyledon; cotyledon (high expression); leaf; leaf (high expression); root; stem
Molecular weight: 42300 Da (calculated from cDNA); 42400 Da (calculated from cDNA); 45000 Da (SDS-PAGE, recombinant protein)
pH optimum: 7.8 (assay at)
pH range: 7.5-8.75 (optimal pH range)
Temperature optimum: 25 °C (assay at)
pH stability: 7-9.2 (75% activity retained at pH 9.2, a sharp reduction of activity below pH 7); 9.2 (75% activity retained at pH 9.2)
Thermal stability: 65 °C (80% activity at 65°C, then rapidly decreasing between 65-80°C); 65 °C (enzymatic activity is completely lost at temperatures over 65°C)
Cloning: expressed in Escherichia coli as a His-tagged fusion protein
Purification: using Ni-NTA chromatography
Names used: HacPGK1; HacPGK2; HapPGK

Tsukamoto, Y.; Fukushima, Y.; Hara, S.; Hisbori, T. Redox control of the activity of phosphoglycerate kinase in Synechocystis sp. PCC6803 (2013), Plant Cell Physiol., 54, 484-491.
Organisms: Synechocystis sp.
Natural substrates and products: the oxidized PGK contains chloroplast-type thioredoxin (Trx)-accessible disulfide bond
Substrates and products: ATP + 3-phospho-D-glycerate <=> ADP + 3-phospho-D-glyceroyl phosphate
KM: 0.18 mM for 3-phospho-D-glycerate (wild-type, 30°C, pH not specified in the publication); 0.19 mM for ATP (wild-type, 30°C, pH not specified in the publication)
Function: physiological function (Synechocystis phosphoglycerate kinase is inactivated by oxidation and the oxidized enzyme is easily reduced and reactivated by thioredoxin, suggesting a role for thioredoxin in the control of the redox state of this enzyme)
Variants: C216A (activity comparable to wild-type, shows a similar redox profile to the wild-type. Analyses of the redox situation of the cysteine using the AMS labeling method reveal two different redox states of the enzyme molecule: wild type and three mutants, C216A, C314A and C340A, show three bands on the gel, oxidized, intermediate and reduced forms, as a function of the redox treatment); C314A (activity comparable to wild-type. Analyses of the redox situation of the cysteine using the AMS labeling method reveal two different redox states of the enzyme molecule: wild type and three mutants, C216A, C314A and C340A, show three bands on the gel, oxidized, intermediate and reduced forms, as a function of the redox treatment); C314A/C340A (redox change in activity of the double mutant is largely suppressed); C340A (activity comparable to wild-type, activity of the mutant C340A is almost insensitive to redox change. Analyses of the redox situation of the cysteine using the AMS labeling method reveal two different redox states of the enzyme molecule: wild type and three mutants, C216A, C314A and C340A, show three bands on the gel, oxidized, intermediate and reduced forms, as a function of the redox treatment); C94A (activity comparable to wild-type. Analyses of the redox situation of the cysteine using the AMS labeling method reveal two different redox states of the enzyme molecule. In contrast to wild-type and the mutants, C216A, C314A and C340A, mutants C94A and C97A show only two bands: oxidized and reduced forms, indicating that these mutant form only one disulfide bond); C97A (activity comparable to wild-type. Analyses of the redox situation of the cysteine using the AMS labeling method reveal two different redox states of the enzyme molecule. In contrast to wild-type and the mutants, C216A, C314A and C340A, mutants C94A and C97A show only two bands: oxidized and reduced forms, indicating that these mutant form only one disulfide bond)
Temperature optimum: 30 °C (assay at)
Cloning: expressed in Escherichia coli as a His-tagged fusion protein
Purification: using Ni-NTA chromatography
Names used: phosphoglycerate kinase

Bosco, M.B.; Aleanzi, M.C.; Iglesias, A.A. Plastidic phosphoglycerate kinase from Phaeodactylum tricornutum: on the critical role of cysteine residues for the enzyme function (2012), Protist, 163, 188-203.
Organisms: Phaeodactylum tricornutum
Substrates and products: ATP + 3-phospho-D-glycerate -> ADP + 3-phospho-D-glyceroyl phosphate
Inhibitors (-): Diamide; glutathione; hydrogen peroxide; sodium nitroprusside
Specific activity: 47.5 µmol/min/mg (pH 8, 30°C, purified enzyme)
Variants: C214S (similar Vmax as wild-type, mutant behaves in a similar way as wild-type towards oxidants); C21S (similar Vmax as wild-type, mutant displays slightly lower affinity toward 3-phospho-D-glycerate, mutant behaves in a similar way as wild-type towards oxidants); C312S (similar Vmax as wild-type, mutant behaves in a similar way as wild-type towards oxidants); C58S (similar Vmax as wild-type, mutant displays slightly lower affinity toward 3-phospho-D-glycerate, mutant is notably more sensitive to diamide oxidation than wild-type); C77S (similar Vmax as wild-type, mutant displays slightly lower affinity toward 3-phospho-D-glycerate, mutant is notably more sensitive to diamide oxidation than wild-type); C95S (similar Vmax as wild-type, mutant displays slightly lower affinity toward 3-phospho-D-glycerate, mutant is notably more sensitive to diamide oxidation than wild-type)
Subunits: monomer (gel filtration, 1 * 45000)
Molecular weight: 45000 Da (gel filtration)
pH optimum: 8 (assay at)
Temperature optimum: 30 °C (assay at)
Oxidation stability: loses its activity when stored in the absence of of a reducing agent
Cloning: expressed in Escherichia coli as a His-tagged fusion protein
Purification: using Ni-NTA chromatography
Names used: PGKase-1